SynGO synapse annotation of Sema4b
GO-CAM causal activity model. Organism: Mus musculus.
Rationale: Fig.1: "PSD-95 interacts with class 4 semaphorins" Fig.3: "Co-expression of PSD-95 induces clustering of class 4 semaphorins in COS 7 cells" Fig.5: "Sema4B co-localizes with post-synaptic markers in hippocampal neurons". Experimental description: - "To prepare membrane fractions the brains of newborn or postnatal day 3 (P3) mice ..." - Overexpressed Semaphorin 4b is of mouse species: "The coding sequence of the cytoplasmic domain from mouse Sema4B"
Gene products: Sema4b

Annotated activities:
1. activity of Sema4b [PMID 15978582]
   occurs in: postsynaptic density membrane (part of glutamatergic synapse (part of hippocampal formation)) [PMID 15978582]